Possible Homo sapiens genes, matched automatically to the figure's text: IGF1, MTOR, HTT, CDK5

Caption: Role of the JNK pathway in HDMolecular crosstalk of mHTT aggregation, DNA damage, and cell death pathways in HD is depicted
Paper: c-Jun in neurodegeneration: A key transcriptional regulator with therapeutic implications. Faiz Ali Khan, et al. Mol Ther Nucleic Acids. 2026 Jun 16;37(2). PMC12996272, F4
Pathway figure: c-Jun in neurodegeneration: A key transcriptional regulator with therapeutic implications
